MNXR193276: enoyl-[acyl-carrier-protein] reductase (NADH)

Reaction: NADH + a (2E,10S)-10-methyldodec-2-enoyl-[acp] + H(+) = a (10S)-10-methyldodecanoyl-[acp] + NAD(+)
Mass and charge balanced.
Compounds:
- NADH (MNXM10; chebi:57945), C21H27N7O14P2, charge -2, SMILES NC(=O)C1=CN([C@@H]2O[C@H](COP(=O)([O-])OP(=O)([O-])OC[C@H]3O[C@@H](N4C=NC5=C4N=CN=C5N)[C@H](O)[C@@H]3O)[C@@H](O)[C@H]2O)C=CC1
- a (2E,10S)-10-methyldodec-2-enoyl-[acp] (MNXM1133775; metacycM:10-Methyl-Dodec-2-enoyl-ACPs), C27H47N3O9PS*2, charge -1, SMILES [*]N[C@@H](COP(=O)([O-])OCC(C)(C)[C@@H](O)C(=O)NCCC(=O)NCCSC(=O)/C=C/CCCCCC[C@@H](C)CC)C([*])=O
- H(+) (MNXM1; mnx:PROTON), H, charge 1, SMILES [H+]
- a (10S)-10-methyldodecanoyl-[acp] (MNXM1133777; metacycM:10-Methyldodecanoyl-ACPs), C27H49N3O9PS*2, charge -1, SMILES [*]N[C@@H](COP(=O)([O-])OCC(C)(C)[C@@H](O)C(=O)NCCC(=O)NCCSC(=O)CCCCCCCC[C@@H](C)CC)C([*])=O
- NAD(+) (MNXM8; chebi:57540), C21H26N7O14P2, charge -1, SMILES NC(=O)C1=CC=C[N+]([C@@H]2O[C@H](COP(=O)([O-])OP(=O)([O-])OC[C@H]3O[C@@H](N4C=NC5=C4N=CN=C5N)[C@H](O)[C@@H]3O)[C@@H](O)[C@H]2O)=C1
EC numbers: 1.3.1.9 (enoyl-[acyl-carrier-protein] reductase (NADH))

The same reaction in each source database:
- MetaCyc RXN-21628: a (10S)-10-methyldodecanoyl-[acp] + NAD+ <= a (2E,10S)-10-methyldodec-2-enoyl-[acp] + NADH + H+
